Left side:
- S-methylmercury-L-cysteine [methylmercury L-cysteine zwitterion] (inside): CHEBI:190186; formula C4H9HgNO2S, charge 0; SMILES C[Hg]SC[C@H]([NH3+])C(=O)[O-]
- L-phenylalanine [L-phenylalanine zwitterion] (outside): CHEBI:58095; formula C9H11NO2, charge 0; SMILES [NH3+][C@@H](Cc1ccccc1)C(=O)[O-]
Right side:
- S-methylmercury-L-cysteine [methylmercury L-cysteine zwitterion] (outside): CHEBI:190186; formula C4H9HgNO2S, charge 0; SMILES C[Hg]SC[C@H]([NH3+])C(=O)[O-]
- L-phenylalanine [L-phenylalanine zwitterion] (inside): CHEBI:58095; formula C9H11NO2, charge 0; SMILES [NH3+][C@@H](Cc1ccccc1)C(=O)[O-]
Reaction SMILES (left to right): C[Hg]SC[C@H]([NH3+])C(=O)[O-].[NH3+][C@@H](CC1=CC=CC=C1)C(=O)[O-]>>C[Hg]SC[C@H]([NH3+])C(=O)[O-].[NH3+][C@@H](CC1=CC=CC=C1)C(=O)[O-]
Status: approved, transport across a membrane, chemically balanced.

Enzymes curated in Swiss-Prot (9 proteins, 5 organisms):
- Homo sapiens (Human): SLC7A5, Large neutral amino acids transporter small subunit 1 (Q01650; experimental; PMID:12117417); SLC7A8, Large neutral amino acids transporter small subunit 2 (Q9UHI5; experimental; PMID:12117417)
- Mus musculus (Mouse): Slc7a8, Large neutral amino acids transporter small subunit 2 (Q9QXW9; by similarity); Slc7a5, Large neutral amino acids transporter small subunit 1 (Q9Z127; by similarity)
- Oryctolagus cuniculus (Rabbit): SLC7A5, Large neutral amino acids transporter small subunit 1 (Q7YQK4; by similarity); SLC7A8, Large neutral amino acids transporter small subunit 2 (Q9N1Q4; by similarity)
- Pongo abelii (Sumatran orangutan) (Pongo pygmaeus abelii): SLC7A8, Large neutral amino acids transporter small subunit 2 (Q5RAE3; by similarity)
- Rattus norvegicus (Rat): Slc7a5, Large neutral amino acids transporter small subunit 1 (Q63016; by similarity); Slc7a8, Large neutral amino acids transporter small subunit 2 (Q9WVR6; by similarity)

Literature: PMID:12117417

These participants make up RHEA:71111: S-methylmercury-L-cysteine(in) + L-phenylalanine(out) = S-methylmercury-L-cysteine(out) + L-phenylalanine(in)
